MNXR196162: L-methionine methanethiol-lyase

Reaction: (Z)-2-aminobutenoic acid + methanethiol = L-methionine
Mass and charge balanced.
EC numbers: 4.4.1.11 (methionine gamma-lyase)

The same reaction in each source database:
- KEGG R08635 (L-methionine methanethiol-lyase): L-Methionine <=> Methanethiol + 2-Aminobut-2-enoate
- MetaCyc RXN-14301: L-methionine => methanethiol + (Z)-2-aminobutenoate
- ModelSEED rxn14359 (L-methionine methanethiol-lyase; R08635): L-Methionine = MTTL + 2-Aminobut-2-enoate
